NTS
Organism: Homo sapiens
Source: CellChatDB complex, pathway

Members (4):
1. NTS, NTSR1, NTSR2, SORT1